Organism: Homo sapiens
Source: CancerGeneCensus, translocation partner

Members (3):
CEP43, CNTRL, ZMYM2

Category: FGFR1